COL24A1
Organism: Homo sapiens
Protein name: Collagen alpha-1(XXIV) chain

Receptors in cell-cell communication lists:
1. ITGA1+ITGB1: listed by CellPhoneDB (via LIANA), ICELLNET (via LIANA), LIANA consensus
2. ITGA10+ITGB1: listed by CellPhoneDB (via LIANA), ICELLNET (via LIANA), LIANA consensus
3. ITGA11+ITGB1: listed by CellPhoneDB (via LIANA), ICELLNET (via LIANA), LIANA consensus
4. ITGA2+ITGB1: listed by CellPhoneDB (via LIANA), ICELLNET (via LIANA), LIANA consensus
5. ITGB1+ITGA1: listed by CellPhoneDB v5, ICELLNET v2; Adhesion by Collagen/Integrin; adhesion-adhesion; ECM interaction: COL; PMID 15147720, 26857815, 16988024, 21421911
6. ITGB1+ITGA10: listed by CellPhoneDB v5, ICELLNET v2; Adhesion by Collagen/Integrin; adhesion-adhesion; ECM interaction: COL; PMID 15147720, 26857815, 16988024, 21421911
7. ITGB1+ITGA11: listed by CellPhoneDB v5, ICELLNET v2; Adhesion by Collagen/Integrin; adhesion-adhesion; ECM interaction: COL; PMID 15147720, 26857815, 16988024, 21421911
8. ITGB1+ITGA2: listed by CellPhoneDB v5, ICELLNET v2; Adhesion by Collagen/Integrin; adhesion-adhesion; ECM interaction: COL; PMID 15147720, 26857815, 16988024, 21421911
9. ITGA1 (Integrin alpha-1): listed by NicheNet v2
10. ITGA10 (Integrin alpha-10): listed by NicheNet v2
11. ITGA11 (Integrin alpha-11): listed by NicheNet v2
12. ITGA2 (Integrin alpha-2): listed by NicheNet v2
13. ITGB1 (Integrin beta-1): listed by NicheNet v2